MNXR145203: 3 hydroxyisobutyrate dehydrogenase

Reaction: NADH (MNXM10) + H(+) (MNXM1) + 2-methyl-3-oxopropanoate (MNXM305) = (S)-3-hydroxy-2-methylpropanoate (MNXM1105921) + NAD(+) (MNXM8)
Mass and charge balanced.
Compounds:
- NADH (MNXM10; chebi:57945), C21H27N7O14P2, charge -2, SMILES NC(=O)C1=CN([C@@H]2O[C@H](COP(=O)([O-])OP(=O)([O-])OC[C@H]3O[C@@H](N4C=NC5=C4N=CN=C5N)[C@H](O)[C@@H]3O)[C@@H](O)[C@H]2O)C=CC1
- H(+) (MNXM1; mnx:PROTON), H, charge 1, SMILES [H+]
- 2-methyl-3-oxopropanoate (MNXM305; chebi:57700), C4H5O3, charge -1, SMILES CC(C=O)C(=O)[O-]
- (S)-3-hydroxy-2-methylpropanoate (MNXM1105921; chebi:62638), C4H7O3, charge -1, SMILES C[C@@H](CO)C(=O)[O-]
- NAD(+) (MNXM8; chebi:57540), C21H26N7O14P2, charge -1, SMILES NC(=O)C1=CC=C[N+]([C@@H]2O[C@H](COP(=O)([O-])OP(=O)([O-])OC[C@H]3O[C@@H](N4C=NC5=C4N=CN=C5N)[C@H](O)[C@@H]3O)[C@@H](O)[C@H]2O)=C1
EC numbers: 1.1.1.31 (3-hydroxyisobutyrate dehydrogenase)

The same reaction in each source database:
- BiGG HIBD (3 hydroxyisobutyrate dehydrogenase): H+ + Nicotinamide adenine dinucleotide - reduced + 2-Methyl-3-oxopropanoate = Nicotinamide adenine dinucleotide + 3-Hydroxy-2-methylpropanoate
- BiGG HIBDm (3-hydroxyisobutyrate dehydrogenase, mitochondrial): H+ + Nicotinamide adenine dinucleotide - reduced + 2-Methyl-3-oxopropanoate = Nicotinamide adenine dinucleotide + 3-Hydroxy-2-methylpropanoate
- VMH HIBD: Nicotinamide adenine dinucleotide + 3-hydroxy-2-methylpropanoate => h + Nicotinamide adenine dinucleotide - reduced + 2-methyl-3-oxopropanoate
- VMH HIBDm: Nicotinamide adenine dinucleotide + 3-hydroxy-2-methylpropanoate => h + Nicotinamide adenine dinucleotide - reduced + 2-methyl-3-oxopropanoate
